acetylthiocholine iodide
Azumapecten farreri, Comparative Toxicogenomics Database, MeSH C543539

Interactions in context:
- ACHE protein results in increased hydrolysis of acetylthiocholine iodide (PMID 22292052)
